ATXN2L
Organism: Homo sapiens
Identifier: Q8WWM7
Protein name: Ataxin-2-like protein

Regulation collected from pathway and interaction resources:
- Signalling regulators without a cited paper, each acts on ATXN2L: SRC [PhosphoSite, iPTMnet]
- STAT6 (Signal transducer and activator of transcription 6) regulates transcription of ATXN2L [PAZAR; PMID 21828071]
- Phosphorylation at Tyr744 by SRC [PhosphoSite]
- Binding partners, no direction known: ATXN1 [HPRD, SPIKE; PMID 16713569]; DDX6 [HINT, SIGNOR; PMID 23209657, 26184334, 35271311]; EPOR [HPRD, SPIKE; PMID 11784712, 16713569]; G3BP1 [HINT, IntAct; PMID 19615732, 23209657]

Intercellular roles and location: intracellular